Curated chemical-gene interactions, Comparative Toxicogenomics Database
Organism: Rattus norvegicus

The compound results in increased expression of mRNA:
- Nqo1, Por, UGT1A6, Ugt1a7c (PMID 22846377)

Compound: Benzyl Viologen (MeSH D001594)
